Pathway figure: Immune system and muscle are interconnected
Paper: Muscling in on immunity: the role of muscle in the insect immune response, demonstrating the value of a whole organism perspective. Shelley A. Adamo, et al. Front Immunol. 2026 Feb 25;17(NA). PMC12975569, F1

Caption: The immune system and muscle are interconnected. Muscle has receptors for cytokines (e.g. Toll and Dome receptors), allowing it to receive signals from hemocytes (e.g. cytokines Upd2 and Upd3) and the humoral immune system (e.g. Spatzle). In response to the cytokine Spatzle, muscle produces AMPs. Activation of the Jak/Stat pathway by Upd3 leads to reductions in glycogen synthesis and glucose uptake in muscle, probably via Jak/Stat interactions with the insulin signaling pathway. During an immune response, muscle releases glutamate, and myoglianin, inducing the fat body to release lipid. Muscle also releases ImpL2 and myokinins that result in reduced ILP (insulin-like peptides) release from insulin producing cells (IPC) in the insect brain. Green text represents compounds that are increased during an immune response; red text represents compounds that are decreased. InR: insulin-like peptide receptor, eAdo: extracellular adenosine. Adapted from: Yu et al. (12)McMullen et al. (26)Alfa and Kim (32)Droujinine and Perrimon (33)Bajgar et al. (34)Zhao and Karpac (35). Created in https://BioRender.com
